MYOD1 (myogenic differentiation 1)
Signalling relations curated in SPIKE. Organism: Homo sapiens.

- Member of: Myo (family)
- Upstream: ABL1 inhibits (-) MYOD1 by phosphorylation. Mice [ 0, PMID 12415271] [Colicelli 2010, PMID 20841568]
- Upstream: HSP90AA1 activates (+) MYOD1 by physical interaction [Lanneau 2008, PMID 18266962]
- Interacts with: ID3 [PMID 10585876]; CREBBP (IP) [PMID 16713569]; SIRT2 (Y2H) [PMID 17145710]; SMAD7 (Y2H) [PMID 15231748]; SMAD4 (Y2H) [PMID 15231748]; ID2 [PMID 1922066]; HDAC1 (IP) [PMID 16713569]; PSMD4 [PMID 9235903]; RORA (IP) [PMID 16713569]; RXRA (IP) [PMID 16713569]; KAT2B (Y2H) [PMID 17145710]; ID1 [PMID 1922066]; NR2F2 [PMID 9826778]; SP1 (IP) [PMID 16713569]; SRF (Y2H) [PMID 8617811]; STAT3 (IP) [PMID 16713569]; JUN (IP) [PMID 16713569]; PBX1 [PMID 20195544]